Defb3 (MGI:MGI:1351612)
GO-CAM causal activity model. Organism: Mus musculus.

Annotated activities:
- Defb3 acts causally upstream of or within defense response to bacterium [mutant phenotype: PMID 21115716]